C-4 sterol methyl oxidase (Methylsterol monooxygenase, ERG25, UniProt P53045)

Organism: Saccharomyces cerevisiae S288C
EC: 1.14.13.72

Function
Catalyzes the first step in the removal of the two C-4 methyl groups of 4,4-dimethylzymosterol.

Reactions catalysed
4,4-Dimethyl-5a-cholesta-8,24-dien-3-b-ol + Hydrogen Ion + Oxygen + NADPH => 4α-hydroxymethyl-4β-methyl-5α-cholesta-8,24-dien-3β-ol + NADP + Water
4α-hydroxymethyl-4β-methyl-5α-cholesta-8,24-dien-3β-ol + Hydrogen Ion + Oxygen + NADPH =>  4α-formyl-4β-methyl-5α-cholesta-8,24-dien-3β-ol + Water + NADP
 4α-formyl-4β-methyl-5α-cholesta-8,24-dien-3β-ol + Oxygen + NADPH =>  4β-methyl-4α-carboxy-cholesta-8,24-dien-3β-ol + Water + NADP
4a-Methylzymosterol + Hydrogen Ion + Oxygen + NADPH => Water + NADP + 4α-hydroxymethyl-5α-cholesta-8,24-dien-3β-ol
4α-hydroxymethyl-5α-cholesta-8,24-dien-3β-ol + Hydrogen Ion + Oxygen + NADPH => 4α-formyl-5α-cholesta-8,24-dien-3β-ol + Water + NADP
4α-formyl-5α-cholesta-8,24-dien-3β-ol + Oxygen + NADPH =>  4α-carboxy-5α-cholesta-8,24-dien-3β-ol + Water + NADP